# N-acyl-2-dehydroaromatic-amino-acid cyclase
EC 6.1.3.2
Also called: tyzB (gene name); oxzB (gene name); trzS (gene name)

## Orthologs
* N-acyl-2-dehydroaromatic-amino-acid cyclase / N-acyl-aromatic-amino-acid desaturase (oxzB, K29150)
* N-acyl-2-dehydroaromatic-amino-acid cyclase / N-acyl-aromatic-amino-acid desaturase (trzS, K29149)
* N-acyl-2-dehydroaromatic-amino-acid cyclase (tyzB, moeW, K29151)
